MNXR203999: reaction in the MetaNetX namespace

Reaction: D-glucuronate + 4-hydroxymidazolam + H(+) = 4-OH-midazolam-glucuronide + H2O
Mass and charge balanced.

The same reaction in each source database:
- VMH 4HMDGLUC_GLCAASE: Water + 4-OH-midazolam-glucuronide => D-glucuronate + 4-OH-midazolam
- VMH 4HMDGLUC_GLCAASEe: Water + 4-OH-midazolam-glucuronide => D-glucuronate + 4-OH-midazolam
- VMH 4HMDGLUC_GLCAASEepp: Water + 4-OH-midazolam-glucuronide => D-glucuronate + 4-OH-midazolam
